sulfo-N-succinimidyl oleate
Mus musculus, Comparative Toxicogenomics Database, MeSH C120556

Effects on cell and tissue processes:
- sulfo-N-succinimidyl oleate inhibits the reaction [Berberine results in increased long-chain fatty acid import into cell], in Hepatocytes, Cells, Cultured (PMID 28038998)
- sulfo-N-succinimidyl oleate inhibits the reaction [Berberine results in increased positive regulation of lipid storage], in Hepatocytes, Cells, Cultured (PMID 28038998)
